Organism: Homo sapiens
Location: Cytoplasm; cytoskeleton
General function: Cell cycle control, cell division, chromosome partitioning
Specific function: Binds to actin filaments in muscle and non-muscle cells. Plays a central role, in association with the troponin complex, in the calcium dependent regulation of vertebrate striated muscle contraction. Smooth muscle contraction is regulated by interaction with caldesmon. In non-muscle cells is implicated in stabilizing cytoskeleton actin filaments
Domains: Tropomyosin (PF00261)

## Associated metabolites
Calcium

## Pathways
Acebutolol Action Pathway (SMP00296); Alprenolol Action Pathway (SMP00297); Amiodarone Action Pathway (SMP00665); Amlodipine Action Pathway (SMP00376); Arbutamine Action Pathway (SMP00664); Atenolol Action Pathway (SMP00298); Betaxolol Action Pathway (SMP00299); Bevantolol Action Pathway (SMP00668); Bisoprolol Action Pathway (SMP00300); Bopindolol Action Pathway (SMP00657); Bupranolol Action Pathway (SMP00670); Carteolol Action Pathway (SMP00658); Carvedilol Action Pathway (SMP00367); Diltiazem Action Pathway (SMP00359); Disopyramide Action Pathway (SMP00325); Dobutamine Action Pathway (SMP00662); Epinephrine Action Pathway (SMP00661); Esmolol Action Pathway (SMP00301); Felodipine Action Pathway (SMP00377); Flecainide Action Pathway (SMP00331); Fosphenytoin (Antiarrhythmic) Action Pathway (SMP00326); Ibutilide Action Pathway (SMP00332); Isoprenaline Action Pathway (SMP00663); Isradipine Action Pathway (SMP00378); Labetalol Action Pathway (SMP00368); Levobunolol Action Pathway (SMP00666); Lidocaine (Antiarrhythmic) Action Pathway (SMP00328); Metipranolol Action Pathway (SMP00667); Metoprolol Action Pathway (SMP00302); Mexiletine Action Pathway (SMP00329); Muscle/Heart Contraction (SMP00588); Nadolol Action Pathway (SMP00303); Nebivolol Action Pathway (SMP00366); Nifedipine Action Pathway (SMP00379); Nimodipine Action Pathway (SMP00380); Nisoldipine Action Pathway (SMP00381); Nitrendipine Action Pathway (SMP00382); Oxprenolol Action Pathway (SMP00304); Penbutolol Action Pathway (SMP00305); Phenytoin (Antiarrhythmic) Action Pathway (SMP00327); Pindolol Action Pathway (SMP00306); Practolol Action Pathway (SMP00669); Procainamide (Antiarrhythmic) Action Pathway (SMP00324); Propranolol Action Pathway (SMP00307); Quinidine Action Pathway (SMP00323); Sotalol Action Pathway (SMP00660); Timolol Action Pathway (SMP00659); Tocainide Action Pathway (SMP00330); Verapamil Action Pathway (SMP00375)

## References
PMID 15489334, PMID 15164053, PMID 11840567, PMID 3865200, PMID 12592607, PMID 3368322, PMID 2059197, PMID 2303454, PMID 11738357

Protein: Tropomyosin beta chain (gene TPM2, UniProt P07951, HMDBP08071, locus 9p13); also called Beta-tropomyosin, Tropomyosin-2